Automatic matches of the figure's words to Homo sapiens gene names (unchecked): PTS, TK2, CIT, MAL

Caption: Fluxmap of the glycolysis, penthose phosphate pathway, and citric acid cycle for the experiment where carbon-limiting medium is changed to nitrogen-limiting medium at time zero. The ordinate on each graph represents the flux expressed in mol/mol Biomass/h while the abscissa represents time. The first point left of each figure is the steady state value before the medium switch. The last point right on each figure is the steady state value after at least 50 hours. Error bars represent the standard deviations.
Paper: Dynamic Metabolic Flux Analysis Demonstrated on Cultures Where the Limiting Substrate Is Changed from Carbon to Nitrogen and Vice Versa. Gaspard Lequeux, et al. J Biomed Biotechnol. 2010;2010:621645. PMC2934775, Figure 8
Pathway figure: Fluxmap of the glycolysis, penthose phosphate pathway, and citric acid cycle for the experiment where carbon-limiting medium is changed to nitrogen-limiting medium at time zero
